Pathway: L-ascorbate degradation
Organism: Salmonella gallinarum (strain 287/91 / NCTC 13346)

Class: Cofactor degradation

Sub-pathway: D-xylulose 5-phosphate from L-ascorbate
Step 1 of 4: Probable L-ascorbate-6-phosphate lactonase UlaG, gene ulaG (SG4224), UniProt B5R9D9, EC 3.1.1.-
  L-ascorbate 6-phosphate + H2O = 3-dehydro-L-gulonate 6-phosphate [RHEA:28803]
  Cofactors: a divalent metal cation
  Location: Cytoplasm
  Evidence for the pathway: by sequence model
Step 2 of 4: 3-keto-L-gulonate-6-phosphate decarboxylase UlaD, gene ulaD (SG4228), UniProt B5R9E3, EC 4.1.1.85
  3-dehydro-L-gulonate 6-phosphate + H(+) = L-xylulose 5-phosphate + CO2 [RHEA:14353]
  Cofactors: Mg(2+)
  Evidence for the pathway: by sequence model
Step 3 of 4: L-ribulose-5-phosphate 3-epimerase UlaE, gene ulaE (SG4229), UniProt B5R9E4, EC 5.1.3.22
  L-ribulose 5-phosphate = L-xylulose 5-phosphate [RHEA:18497]
  Evidence for the pathway: by sequence model
